Compound: Bacteriochlorophyllide a
KEGG compound C18155

[Properties]
Formula: C35H36MgN4O6
Exact mass: 632.2485
Mol weight: 632.99

[Reactions]
3-Hydroxyethylbacteriochlorophyllide a + NAD+ <=> Bacteriochlorophyllide a + NADH + H+ (R09055, EC 1.1.1.396)
Bacteriochlorophyllide a <=> Bacteriochlorophyllide b (R09056)
Geranylgeranyl diphosphate + Bacteriochlorophyllide a <=> Geranylgeranyl bacteriochlorophyllide a + Diphosphate (R11514, EC 2.5.1.133)

[Pathways]
Porphyrin metabolism (map00860)
Biosynthesis of secondary metabolites (map01110)

[Cross-references]
PubChem: 96024372
